A drug

## Properties
- Formula: C6496H9986O2052N1726S44
- Exact mass: 146413.7824
- Mol weight: 146504.07
- Type: Peptide Monoclonal antibody
- Sequence: (Heavy chain) QVQLVQSGAE VKKPGASVKV SCKASGYEFT SYWIHWVRQA PGQGLEWMGN ISPNSGSANY NEKFKSRVTM TRDTSTSTVY MELSSLRSED TAVYYCAREG PYSYYPSREY YGSDLWGQGT LVTVSSASTK GPSVFPLAPC SRSTSESTAA LGCLVKDYFP EPVTVSWNSG ALTSGVHTFP AVLQSSGLYS LSSVVTVPSS SLGTKTYTCN VDHKPSNTKV DKRVESKYGP PCPPCPAPEF LGGPSVFLFP PKPKDTLMIS RTPEVTCVVV DVSQEDPEVQ FNWYVDGVEV HNAKTKPREE QFNSTYRVVS VLTVLHQDWL NGKEYKCKVS NKGLPSSIEK TISKAKGQPR EPQVYTLPPS QEEMTKNQVS LTCLVKGFYP SDIAVEWESN GQPENNYKTT PPVLDSDGSF FLYSRLTVDK SRWQEGNVFS CSVMHEALHN HYTQKSLSLS LG (Light chain) EIVLTQSPAT LSLSPGERAT LSCRASQSIS NNLHWYQQKP GQAPRLLIYY TSRSVSGIPA RFSGSGSGTD FTLTISSLEP EDFAVYYCGQ NNEWPEVFGG GTKVEIKRTV AAPSVFIFPP SDEQLKSGTA SVVCLLNNFY PREAKVQWKV DNALQSGNSQ ESVTEQDSKD STYSLSSTLT LSKADYEKHK VYACEVTHQG LSSPVTKSFN RGEC (Disulfide bridge: H22-H96, H140-L214, H153-H209, H232-H'232, H235-H'235, H267-H327, H373-H431, H'22-H'96, H'140-L'214, H'153-H'209, H'267-H'327, H'373-H'431, L23-L88, L134-L194, L'23-L'88, L'134-L'194)

## Efficacy
- Anti-inflammatory disease

## Targets
- CXCR1 (IL8RA, CD181)

## Pathways of the targets
- Cytokine-cytokine receptor interaction (hsa04060)
- Chemokine signaling pathway (hsa04062)
- Endocytosis (hsa04144)

Name of this drug: Eltrekibart (USAN)
KEGG drug D12556

## Classification
- Target-based classification of drugs > Signaling molecules and receptors > Cytokine receptors > Chemokine receptors > CXCR1 (IL8RA, CD181)

## Comment
- Treatment of hidradenitis suppurativa, ulcerative colitis and other inflammatory diseases

## Cross-references
- CAS: 2484883-56-7
- PubChem: 497620969
- » Japanese version   » Back
